Wodarz1999 CTL memory response HIV (BioModels BIOMD0000000683)

Organism: Homo sapiens
Publication: PMID 10588728
Annotated as: EFO:0000764, GO:0046718

This a model from the article:
Specific therapy regimes could lead to long-term immunological control of HIV.
Wodarz D, Nowak MA. Proc Natl Acad Sci U S A 1999 Dec 7;96(25):14464-9 10588728 ,
Abstract:
We use mathematical models to study the relationship between HIV and the immune system during the natural course of infection and in the context of different antiviral treatment regimes. The models suggest that an efficient cytotoxic T lymphocyte (CTL) memory response is required to control the virus. We define CTL memory as long-term persistence of CTL precursors in the absence of antigen. Infection and depletion of CD4(+) T helper cells interfere with CTL memory generation, resulting in persistent viral replication and disease progression. We find that antiviral drug therapy during primary infection can enable the development of CTL memory. In chronically infected patients, specific treatment schedules, either including deliberate drug holidays or antigenic boosts of the immune system, can lead to a re-establishment of CTL memory. Whether such treatment regimes would lead to long-term immunologic control deserves investigation under carefully controlled conditions.
This model was taken from the CellML repository and automatically converted to SBML.
The original model was: Wodarz D, Nowak MA. (1999) - version=1.0
The original CellML model was created by:
Catherine Lloyd
The University of Auckland

Compartments: Patient (size 1)

Species
- w: initial 0.001; BTO:0000289; EFO:0001651
- x: initial 10; NCIT:C12537; EFO:0001460
- y: initial 0.1; NCIT:C12537; EFO:0000764
- z: initial 0; CL:0000911; BTO:0000289

Reactions
1. Degradation of w: w => (nothing)
   rate = COMpartment * b * w
2. Degradation of x: x => (nothing)
   rate = COMpartment * d * x
3. Degradation of y: y => (nothing)
   rate = COMpartment * a * y
4. Degradation of z: z => (nothing)
   rate = COMpartment * h * z
5. Differentiate into effectors: w => z
   modifier: y (raises the rate)
   rate = COMpartment * Differentiate_into_effectors_0(c, y, q, w)
6. Infection of x: x => y
   modifier: y
   rate = COMpartment * Drug_therapy_during_primary_phase_of_infection(s, beta, x, y)
7. Killed by CTL effectors: y => (nothing)
   modifier: z (raises the rate)
   rate = COMpartment * Killed_by_CTL_effectors_0(p, y, z)
8. Production of x: (nothing) => x
   rate = COMpartment * Constant_flux__irreversible(lamda)
9. Proliferation of CTLp: (nothing) => w
   modifiers: x (raises the rate), y (raises the rate)
   rate = COMpartment * Proliferation_of_CTLp_0(c, x, y, w)

Rules and equations
- log_y = log10(y)
- log_w = log10(w)
- s = {1 if time < 1; otherwise {1 if time > 15; otherwise 0.0042}}

Functions
- Constant_flux__irreversible(v) = v
- Differentiate_into_effectors_0(c, y, q, w) = c * q * y * w
- Killed_by_CTL_effectors_0(p, y, z) = p * y * z
- Proliferation_of_CTLp_0(c, x, y, w) = c * x * y * w
- Drug_therapy_during_primary_phase_of_infection(s, beta, x, y) = s * beta * x * y

Parameters
lamda = 1; d = 0.1; a = 0.2; b = 0.01; h = 0.1; beta = 1.5; p = 1; q = 0.5; c = 0.1